LPS lipid A biosynthesis in Synechococcus sp. (strain CC9311)

Class: Bacterial outer membrane biogenesis

Member: Bifunctional protein GlmU, gene glmU (sync_1533), UniProt Q0I9Y4, EC 2.7.7.23, 2.3.1.157
  alpha-D-glucosamine 1-phosphate + acetyl-CoA = N-acetyl-alpha-D-glucosamine 1-phosphate + CoA + H(+) [RHEA:13725]
  N-acetyl-alpha-D-glucosamine 1-phosphate + UTP + H(+) = UDP-N-acetyl-alpha-D-glucosamine + diphosphate [RHEA:13509]
  Cofactors: Mg(2+)
  Location: Cytoplasm
  Evidence for the pathway: by sequence model
